Organism: Mus musculus
Source: miRTarBase
Content: experimentally tested microRNA to target interactions; genes are those of the organism named

Weak evidence from HITS-CLIP聽, PMID 24038734 (1):
Timp3

microRNA: hsa-miR-1914-5p
